A lipid-related gene of Homo sapiens (LIPID MAPS Proteome Database).

Catalytic Activity: ATP + H(2)O + phospholipid(Side 1) = ADP + phosphate + phospholipid(Side 2).
Reactome pathways: Ion channel transport; Ion transport by P-type ATPases; Transmembrane transport of small molecules
GO function: ATP binding (IEA); cation-transporting ATPase activity (IEA); magnesium ion binding (IEA); phospholipid-translocating ATPase activity (IEA)
GO component: integral component of membrane (IEA)
Domains: ATPase_P-typ_transduc_dom_A; Cation_transp_P_typ_ATPase; HAD-like domain; P-type ATPase, cytoplasmic domain N; P-type ATPase, phosphorylation site; P-type ATPase, subfamily IV

The entry described above is ATP8A2, ATPase, aminophospholipid transporter, class I, type 8A, member 2 (Homo sapiens).